A mathematical model

Compartments: cell (size 1) GO:0005623

Species
- C1: initial 0; InterPro IPR001696; GO:0001518
- C2: initial 0; InterPro IPR001696; GO:0001518
- C3: initial 1; InterPro IPR001696; GO:0001518
- IC2: initial 0; InterPro IPR001696; GO:0001518
- IC3: initial 0; InterPro IPR001696; GO:0001518
- IF: initial 0; InterPro IPR001696; GO:0001518
- IM1: initial 0; InterPro IPR001696; GO:0001518
- IM2: initial 0; InterPro IPR001696; GO:0001518
- open states: symbol O; initial 0; InterPro IPR001696; GO:0001518

Reactions
1. IC3=IC2: IC3 <=> IC2
   rate = cell * (IC3 * a11 - IC2 * b11)
   GO:0017080, GO:0002028
2. IC2=IF: IC2 <=> IF
   rate = cell * (IC2 * a12 - IF * b12)
   GO:0017080, GO:0002028
3. IF=IM1: IF <=> IM1
   rate = cell * (IF * a4 - IM1 * b4)
   GO:0017080, GO:0002028
4. IM1=IM2: IM1 <=> IM2
   rate = cell * (IM1 * a5 - IM2 * b5)
   GO:0017080, GO:0002028
5. C3=IC3: C3 <=> IC3
   rate = cell * (C3 * b3 - IC3 * a3)
   GO:0017080, GO:0002028
6. C2=C3: C2 <=> C3
   rate = cell * (C2 * b11 - C3 * a11)
   GO:0017080, GO:0002028
7. C2=IC2: C2 <=> IC2
   rate = cell * (C2 * b3 - IC2 * a3)
   GO:0017080, GO:0002028
8. C1=C2: C1 <=> C2
   rate = cell * (C1 * b12 - C2 * a12)
   GO:0017080, GO:0002028
9. C1=IF: C1 <=> IF
   rate = cell * (C1 * b3 - IF * a3)
   GO:0017080, GO:0002028
10. IF=O: IF <=> open states
   rate = cell * (IF * b2 - a2 * O)
   GO:0017080, GO:0002028
11. O=C1: open states <=> C1
   rate = cell * ((-C1) * a13 + O * b13)
   GO:0017080, GO:0002028

Rules and equations
- a11 = 3.802 / (0.1027 * exp((-v) / 17) + 0.2 * exp((-v) / 150))
- a12 = 3.802 / (0.1027 * exp((-v) / 15) + 0.23 * exp((-v) / 150))
- a2 = 9.178 * exp(v / 29.68)
- b13 = 0.22 * exp((-(v - 10)) / 20.3)
- b3 = 0.0084 + 2e-05 * v
- a4 = 9.178 * exp(v / 29.68) / 100
- b4 = 3.7933 * 1e-07 * exp((-v) / 7.7)
- b5 = 3.7933 * 1e-07 * exp((-v) / 7.7) / 50
- a5 = 9.178 * exp(v / 29.68) / (9.5 * 10000)
- Ena = Rk * Temp / Fara * ln(nao / nai)
- b11 = 0.1917 * exp((-v) / 20.3)
- b2 = 3.802 / (0.1027 * exp((-v) / 12) + 0.25 * exp((-v) / 150)) * 9.178 * exp(v / 29.68) * 3.7933 * 1e-07 * exp((-v) / 7.7) / (0.22 * exp((-(v - 10)) / 20.3) * (0.0084 + 2e-05 * v))
- b12 = 0.2 * exp((-(v - 5)) / 20.3)
- Ina = Gna * O / (IC3 + IC2 + IF + IM1 + IM2 + C3 + C2 + C1 + O) * (v - Rk * Temp / Fara * ln(nao / nai)) / scale
- a3 = 3.7933 * 1e-07 * exp((-v) / 7.7)
- a13 = 3.802 / (0.1027 * exp((-v) / 12) + 0.25 * exp((-v) / 150))
- v = {vtest if 5 < time and time <= 300; otherwise vhold}

Parameters
Fara = 96485; Gna = 23.5; Rk = 8314; Temp = 310; nai ([Na]in) = 15; nao ([Na]out) = 140; scale = 1000; vhold = -80; vtest = -30

This is clancy2 (SBML model, repository ICB-DCM/solverstudy).